# ASAP1-PTK2B complex

Organism: Homo sapiens
Source: CORUM
Cell line: HEK293 cells, HeLa cells
Purification: far western blotting; confocal microscopy
Reference: PMID 10022920

Protein tyrosine kinase PYK2 (= PTK2B) is activated by a variety of G-protein-coupled receptors and by extracellular signals that elevate intracellular Ca2+ concentration. PAP (=ASAP) is a multidomain protein composed of an N-terminal alpha-helical region with a coiled-coil motif, followed by a pleckstrin homology domain, an Arf-GAP domain, an ankyrin homology region, a proline-rich region, and a C-terminal SH3 domain. PAP forms a stable complex with PYK2 and activation of PYK2 leads to tyrosine phosphorylation of Pap in living cells. Immunofluorescence experiments demonstrate that PAP is localized in the Golgi apparatus and at the plasma membrane, where it is colocalized with PYK2 (PMID: 10022920).

Subunits (2):
- ASAP1 (ArfGAP with SH3 domain, ankyrin repeat and PH domain 1): Arf-GAP with SH3 domain, ANK repeat and PH domain-containing protein 1
- PTK2B (protein tyrosine kinase 2 beta): Protein-tyrosine kinase 2-beta

Synonyms: PAPalpha-PYK2 complex
Functions: protein tyrosine kinase activity; protein localization to Golgi apparatus; protein localization to plasma membrane; protein tyrosine kinase binding
Drugs: Lorlatinib impacts focal adhesion signaling and shows polypharmacology in ROS1+ lung cancer by targeting ROS1 and PYK2 (PMID: 37848034).
